Target: RPL23
Organism: Homo sapiens
Identifier: P62829
Protein name: Large ribosomal subunit protein uL14

Regulation collected from pathway and interaction resources:
1. MAP3K14 (Mitogen-activated protein kinase kinase kinase 14) acts on RPL23 [PhosphoPoint, SPIKE; PMID 14743216, 17145710]
2. MAP3K3 (Mitogen-activated protein kinase kinase kinase 3) acts on RPL23 [PhosphoPoint, SPIKE; PMID 14743216, 17145710]
3. RIPK1 (Receptor-interacting serine/threonine-protein kinase 1) acts on RPL23 [PhosphoPoint, SPIKE; PMID 14743216, 17145710]
4. RIPK3 (Receptor-interacting serine/threonine-protein kinase 3) acts on RPL23 [PhosphoPoint, SPIKE; PMID 14743216, 17145710]
5. MYC (Myc proto-oncogene protein) induces transcription of RPL23 [ENCODE-proximal, IntAct, TFactS, DoRothEA confidence A; PMID 11085504, 14519204]
6. AR (Androgen receptor) regulates transcription of RPL23 [HTRIdb; PMID 20610535]
7. STAT6 (Signal transducer and activator of transcription 6) regulates transcription of RPL23 [PAZAR; PMID 21828071]
8. Binding partners, no direction known: BCCIP [HINT, HPRD, HuRI, IntAct, SPIKE; PMID 33961781, 16189514, 25416956, 32296183]; CDC42 [SPIKE; PMID 20936779]; MDM2 [HINT, Lit-BM-17, SPIKE; PMID 15314173, 17110929, 17310983, 15308643, 17116689, 20547751, 23169665]; RELA [Lit-BM-17, SPIKE; PMID 14743216, 21988832, 17145710]

Intercellular roles and location: ecm, intracellular